A biochemical reaction

## Equation
(6E)-8-Hydroxygeraniol + NADP+ <=> (6E)-8-Hydroxygeranial + NADPH + H+

## Compounds
* NADPH (C00005, C21H30N7O17P3)
* NADP+ (C00006, C21H29N7O17P3)
* H+ (C00080, H)
* (6E)-8-Hydroxygeraniol (C17621, C10H18O2)
* (6E)-8-Hydroxygeranial (C20222, C10H16O2)

## Substrate-product pairs
* NADPH / NADP+ (RC00001)
* (6E)-8-Hydroxygeraniol / (6E)-8-Hydroxygeranial (RC00649)

Name of this reaction: (6E)-8-hydroxygeraniol:NADP+ oxidoreductase
KEGG reaction R09926

## Enzymes
* 8-hydroxygeraniol dehydrogenase (EC 1.1.1.324)

## Comment
* the first step of two-step reaction (see R08499, R09926+R09927)

## Cross-references
* RHEA: 32610
